1,4-dihydroxy-2-naphthoate biosynthesis in Citrobacter koseri (strain ATCC BAA-895 / CDC 4225-83 / SGSC4696)

Class: Quinol/quinone metabolism

Sub-pathway: 1,4-dihydroxy-2-naphthoate from chorismate
Step 2 of 7: 2-succinyl-5-enolpyruvyl-6-hydroxy-3-cyclohexene-1-carboxylate synthase, gene menD (CKO_00526), UniProt A8ADW9, EC 2.2.1.9
  isochorismate + 2-oxoglutarate + H(+) = 5-enolpyruvoyl-6-hydroxy-2-succinyl-cyclohex-3-ene-1-carboxylate + CO2 [RHEA:25593]
  Cofactors: Mg(2+), Mn(2+), thiamine diphosphate
  Evidence for the pathway: by sequence model
Step 3 of 7: 2-succinyl-6-hydroxy-2,4-cyclohexadiene-1-carboxylate synthase, gene menH (CKO_00527), UniProt A8ADX0, EC 4.2.99.20
  5-enolpyruvoyl-6-hydroxy-2-succinyl-cyclohex-3-ene-1-carboxylate = (1R,6R)-6-hydroxy-2-succinyl-cyclohexa-2,4-diene-1-carboxylate + pyruvate [RHEA:25597]
  Evidence for the pathway: by sequence model
Step 4 of 7: o-succinylbenzoate synthase, gene menC (CKO_00529), UniProt A8ADX2, EC 4.2.1.113
  (1R,6R)-6-hydroxy-2-succinyl-cyclohexa-2,4-diene-1-carboxylate = 2-succinylbenzoate + H2O [RHEA:10196]
  Cofactors: a divalent metal cation
  Evidence for the pathway: by sequence model
